Causal activity model. Organism: Mus musculus.

1. activity of Bloc1s6 [mutant phenotype: PMID 28701731]
   occurs in: hippocampus [PMID 28701731]
   is causally upstream of or within phospholipid metabolic process [mutant phenotype: PMID 28701731]

2. activity of Bloc1s6 [mutant phenotype: PMID 28701731]
   occurs in: hippocampus [PMID 28701731]
   is causally upstream of or within amino acid metabolic process [mutant phenotype: PMID 28701731]

3. activity of Bloc1s6 [mutant phenotype: PMID 28701731]
   occurs in: hippocampus [PMID 28701731]
   is causally upstream of or within adenosine metabolic process [mutant phenotype: PMID 28701731]

4. activity of Bloc1s6 [mutant phenotype: PMID 28701731]
   occurs in: hippocampus [PMID 28701731]
   is causally upstream of or within glutamate metabolic process [mutant phenotype: PMID 28701731]

5. activity of Bloc1s6 [mutant phenotype: PMID 28701731]
   occurs in: hippocampus [PMID 28701731]
   is causally upstream of or within L-glutamine metabolic process [mutant phenotype: PMID 28701731]

6. activity of Bloc1s6 [mutant phenotype: PMID 28701731]
   occurs in: hippocampus [PMID 28701731]
   is causally upstream of or within gene expression [mutant phenotype: PMID 28701731]

Gene products: Bloc1s6

Model: Bloc1s6 mouse PMID:28701731